Ganglioside Fuc-GA1(d20:1(4E))
==============================

SwissLipids class SLM:000758359.
Synonyms: alpha-L-fucosyl-(1->2)-beta-D-galactosyl-(1->3)-N-acetyl-beta-D-galactosaminyl-(1->4)-beta-D-galactosyl-(1->4)-beta-D-glucosyl-(1<->1')-ceramide(d20:1(4E))
Parent class: alpha-L-fucosyl-(1->2)-beta-D-galactosyl-(1->3)-N-acetyl-beta-D-galactosaminyl-(1->4)-beta-D-galactosyl-(1->4)-beta-D-glucosyl-(11')-ceramide
Formula: C53H93N2O27R
SMILES: O[C@H]1[C@H](O[C@@H](O[C@@H]2[C@H]([C@H](O[C@@H]3[C@H](O)[C@H]([C@H](O[C@@H]4[C@H](O[C@@H](OC[C@@H]([C@@H](/C=C/CCCCCCCCCCCCCCC)O)NC(=O)*)[C@@H]([C@H]4O)O)CO)O[C@@H]3CO)O)O[C@H](CO)[C@@H]2O)NC(C)=O)[C@@H]([C@H]1O)O[C@@H]5O[C@H]([C@H]([C@H]([C@@H]5O)O)O)C)CO
ChEBI: CHEBI:141627
Lipid structures in the class: 85